Reaction: ATP aminohydrolase
KEGG reaction R00088

Equation:
ATP + H2O <=> ITP + Ammonia

Compounds:
- H2O (C00001, H2O)
- ATP (C00002, C10H16N5O13P3)
- Ammonia (C00014, NH3)
- ITP (C00081, C10H15N4O14P3)

Substrate-product pairs:
- ATP / ITP (RC00477)

Enzymes:
- adenosine-phosphate deaminase (EC 3.5.4.17)
- ATP deaminase (EC 3.5.4.18)

Cross-references:
- RHEA: 13040
